# EGLN3
Organism: Homo sapiens
Identifier: Q9H6Z9
Protein name: Prolyl hydroxylase EGLN3

Regulation collected from pathway and interaction resources:
- HIF1A (Hypoxia-inducible factor 1-alpha) activates EGLN3 [ACSN, HINT, HPRD, InnateDB, IntAct, SPIKE, Wang; PMID 20028863, 15721254, 16155211, 16511565, 17069766, 17353276, 18063574, 18264140, 18402654, 26972000, 15474027, 24145445, 31515488, 17145710]
- OS9 (Protein OS-9) activates EGLN3 [HINT, HPRD, SPIKE, Wang; PMID 15721254, 26972000, 16391536]
- ARNT (Aryl hydrocarbon receptor nuclear translocator) activates EGLN3 [InnateDB, Wang; PMID 24145445]
- ARNT+HIF1A complex acts on EGLN3 [SPIKE; PMID 15823097]
- HIF1A (Hypoxia-inducible factor 1-alpha) induces transcription of EGLN3 [DoRothEA-A, ExTRI, HTRIdb, PAZAR, Pavlidis2021, ReMap, RegNetwork, TFe, TRED, TRRUST, DoRothEA confidence A; PMID 15156561, 15823097, 19828020, 20727020, 22555025]
- EPAS1 (Endothelial PAS domain-containing protein 1) induces transcription of EGLN3 [DoRothEA-A, ExTRI, PAZAR, ReMap, TFe, DoRothEA confidence A; PMID 15156561, 20061373]
- STAT1 (Signal transducer and activator of transcription 1-alpha/beta) induces transcription of EGLN3 [DoRothEA-A, ExTRI, IntAct, PAZAR, DoRothEA confidence A; PMID 17558387, 19574556]
- STAT6 (Signal transducer and activator of transcription 6) induces transcription of EGLN3 [TRRUST, DoRothEA confidence D; PMID 18342537]
- hsa-miR-122a;hsa-miR-122 targets the mRNA of EGLN3 [miRTarBase; PMID 19296470]
- hsa-miR-20;hsa-miR-20a targets the mRNA of EGLN3 [miRTarBase; PMID 22182733]
- Binding partners, no direction known: ATF4 [HINT, Lit-BM-17; PMID 17684156, 21951999]; FAM168B [HINT, HuRI; PMID 26972000]; FOXJ2 [HuRI, IntAct; PMID 25416956, 32296183]; MAPK6 [HINT, IntAct, Lit-BM-17; PMID 26972000, 21988832]; REL [HINT, IntAct; PMID 26972000, 25416956]; SIAH2 [HINT, SPIKE; PMID 15210114, 25202994, 16713569]

Intercellular roles and location: intracellular, receptor